A compound

[Properties]
* Formula: C10H12ClNO
* Exact mass: 197.0607
* Mol weight: 197.66

[Classification]
* Narcotics and psychotropics in Japan [br08308.html] > Narcotics by Cabinet Order Article 1 (163 substances)

This compound is Clephedrone.
KEGG compound C22721
Also called: 1-(4-Chlorophenyl)-2-methylaminopropan-1-one; 4-Chloromethcathinone; 4-CMC

[Cross-references]
* CAS: 1225843-86-6
* PubChem: 497620076
